Pathway: tRNA-queuosine biosynthesis
Organism: Acinetobacter baylyi (strain ATCC 33305 / BD413 / ADP1)

Class: tRNA modification

Member: S-adenosylmethionine:tRNA ribosyltransferase-isomerase, gene queA (ACIAD0591), UniProt Q6FEJ3, EC 2.4.99.17
  7-aminomethyl-7-carbaguanosine(34) in tRNA + S-adenosyl-L-methionine = epoxyqueuosine(34) in tRNA + adenine + L-methionine + 2 H(+) [RHEA:32155]
  Location: Cytoplasm
  Evidence for the pathway: by sequence model
Member: NADPH-dependent 7-cyano-7-deazaguanine reductase, gene queF (ACIAD2261), UniProt Q6FA61, EC 1.7.1.13
  7-aminomethyl-7-carbaguanine + 2 NADP(+) = 7-cyano-7-carbaguanine + 2 NADPH + 3 H(+) [RHEA:13409]
  Location: Cytoplasm
  Function: Catalyzes the NADPH-dependent reduction of 7-cyano-7-deazaguanine (preQ0) to 7-aminomethyl-7-deazaguanine (preQ1).
  Evidence for the pathway: by sequence model
Member: Epoxyqueuosine reductase QueH, gene queH (ACIAD2098), UniProt Q6FAK7, EC 1.17.99.6
  epoxyqueuosine(34) in tRNA + AH2 = queuosine(34) in tRNA + A + H2O [RHEA:32159]
  Evidence for the pathway: curator inference (PMID:28128549)
Member: Queuine tRNA-ribosyltransferase, gene tgt (ACIAD0590), UniProt Q6FEJ4, EC 2.4.2.29
  7-aminomethyl-7-carbaguanine + guanosine(34) in tRNA = 7-aminomethyl-7-carbaguanosine(34) in tRNA + guanine [RHEA:24104]
  Cofactors: Zn(2+)
  Evidence for the pathway: by sequence model
